Tetrahydrofolate interconversion in Helicobacter pylori (strain HPAG1)

Class: One-carbon metabolism

Member: Bifunctional protein FolD, gene folD (HPAG1_0556), UniProt Q1CTU9, EC 1.5.1.5, 3.5.4.9
  (6R)-5,10-methylene-5,6,7,8-tetrahydrofolate + NADP(+) = (6R)-5,10-methenyltetrahydrofolate + NADPH [RHEA:22812]
  (6R)-5,10-methenyltetrahydrofolate + H2O = (6R)-10-formyltetrahydrofolate + H(+) [RHEA:23700]
  Function: Catalyzes the oxidation of 5,10-methylenetetrahydrofolate to 5,10-methenyltetrahydrofolate and then the hydrolysis of 5,10-methenyltetrahydrofolate to 10-formyltetrahydrofolate.
  Evidence for the pathway: by sequence model
Member: Serine hydroxymethyltransferase, gene glyA (HPAG1_0180), UniProt Q1CUX5, EC 2.1.2.1
  (6R)-5,10-methylene-5,6,7,8-tetrahydrofolate + glycine + H2O = (6S)-5,6,7,8-tetrahydrofolate + L-serine [RHEA:15481]
  Cofactors: pyridoxal 5'-phosphate
  Location: Cytoplasm
  Function: Catalyzes the reversible interconversion of serine and glycine with tetrahydrofolate (THF) serving as the one-carbon carrier. This reaction serves as the major source of one-carbon groups required for the biosynthesis of purines, thymidylate, methionine, and other important biomolecules. Also exhibits THF-independent aldolase activity toward beta-hydroxyamino acids, producing glycine and aldehydes, via a retro-aldol mechanism.
  Evidence for the pathway: by sequence model
